MNXR207253: reaction in the MetaNetX namespace

Reaction: hydrogencarbonate [side 1] + 3,3',5'-triiodo-L-thyronine [side 2] + S-Glutathionyl-Ethacrynic-Acid [side 1] = hydrogencarbonate [side 2] + 3,3',5'-triiodo-L-thyronine [side 1] + S-Glutathionyl-Ethacrynic-Acid [side 2]
Mass and charge balanced. Transport between compartments.
Compounds:
- hydrogencarbonate (MNXM1094693; chebi:17544), CHO3, charge -1, SMILES [H]OC(=O)[O-]
- 3,3',5'-triiodo-L-thyronine (MNXM1102093; chebi:57261), C15H12I3NO4, charge 0, SMILES [NH3+][C@@H](CC1=CC(I)=C(OC2=CC(I)=C(O)C(I)=C2)C=C1)C(=O)[O-]
- S-Glutathionyl-Ethacrynic-Acid (MNXM1372797; vmhM:HC02201), C23H25Cl2N3O9S, charge -1, SMILES C=C(CC)C(=O)C1=C(Cl)C(Cl)=C(OCC(=O)SC[C@H](N=C([O-])CCC(N)C([O])=O)C(O)=NCC(=O)O)C=C1

The same reaction in each source database:
- VMH r2214: Bicarbonate [cytosol] + S-Glutathionyl-Ethacrynic-Acid [cytosol] + reverse-triiodthyronine [extracellular] => Bicarbonate [extracellular] + S-Glutathionyl-Ethacrynic-Acid [extracellular] + reverse-triiodthyronine [cytosol]
